Relations of Homo sapiens MIR7976 in Comparative Toxicogenomics Database, through Pathway Commons

MIR7976 is affected by S-(1,2-dichlorovinyl)-L-cysteine [PMID 35811015]; lipopolysaccharide [PMID 35811015]; sodium arsenite [PMID 34032870].